MNXR181541: alcohol dehydrogenase [NAD(P)+]

Reaction: NADH + crocetin dialdehyde = levopiramadiene-diol + NAD(+)
Not balanced or not checked.
Compounds:
- NADH (MNXM10; chebi:57945), C21H27N7O14P2, charge -2, SMILES NC(=O)C1=CN([C@@H]2O[C@H](COP(=O)([O-])OP(=O)([O-])OC[C@H]3O[C@@H](N4C=NC5=C4N=CN=C5N)[C@H](O)[C@@H]3O)[C@@H](O)[C@H]2O)C=CC1
- crocetin dialdehyde (MNXM4535; chebi:53166), C20H24O2, charge 0, SMILES C/C(C=O)=C\C=C\C(C)=C\C=C\C=C(C)\C=C\C=C(/C)C=O
- levopiramadiene-diol (MNXM12103; metacycM:CPD-8706), C20H32O2, charge 0, SMILES CC(C)C1=CC[C@H]2C(=C1)CCC1[C@](C)(C(O)O)CCC[C@@]12C
- NAD(+) (MNXM8; chebi:57540), C21H26N7O14P2, charge -1, SMILES NC(=O)C1=CC=C[N+]([C@@H]2O[C@H](COP(=O)([O-])OP(=O)([O-])OC[C@H]3O[C@@H](N4C=NC5=C4N=CN=C5N)[C@H](O)[C@@H]3O)[C@@H](O)[C@H]2O)=C1
EC numbers: 1.1.1.71 (alcohol dehydrogenase [NAD(P)(+)])

The same reaction in each source database:
- ModelSEED rxn36215 (alcohol dehydrogenase [NAD(P)+]; ALCOHOL-DEHYDROGENASE-NADP+-RXN.c.metaexp.CPD-8660_CPD-8706_NAD_NADH; alcohol dehydrogenase [NAD(P)]; alcohol:NAD(P)+ oxidoreductase; aldehyde reductase (NADPH/NADH); retinal reductase): NAD + levopiramadiene-diol = NADH + 7 H+ + Crocetin dialdehyde
